Relations of Homo sapiens CD300LB in PhosphoSitePlus, through Pathway Commons

CD300LB has its phosphorylation controlled by FYN [PMID 16920917, 17928527].